Regulated entity: PRDX3
Type: protein
Organism: Homo sapiens
Identifier: P30048
Protein name: Thioredoxin-dependent peroxide reductase, mitochondrial

Curated causal relations that act on it:
1. LRRK2 (Leucine-rich repeat serine/threonine-protein kinase 2) down-regulates the activity of PRDX3 by phosphorylation at Thr146 (SHLAWINtPRKNGGL).
  Evidence (PMID 21850687; Homo sapiens, SH-SY5Y cell): Here, we show that LRRK2 interacts with human peroxiredoxin 3 (PRDX3), a mitochondrial member of the antioxidant family of thioredoxin (Trx) peroxidases. Importantly, mutations in the LRRK2 kinase domain significantly increased phosphorylation of PRDX3 compared to wild-type. The increase in PRDX3 phosphorylation was associated with decreased peroxidase activity and increased death in LRRK2-expressing but not in LRRK2-depleted or vector-transfected neuronal cells.